Members of one enzyme class:

- pyruvate dehydrogenase (acetyl-transferring). N(6)-[(R)-lipoyl]-L-lysyl-[protein] + pyruvate + H(+) = N(6)-[(R)-S(8)-acetyldihydrolipoyl]-L-lysyl-[protein] + CO2
- oxoglutarate dehydrogenase (succinyl-transferring). N(6)-[(R)-lipoyl]-L-lysyl-[protein] + 2-oxoglutarate + H(+) = N(6)-[(R)-S(8)-succinyldihydrolipoyl]-L-lysyl-[protein] + CO2
- Transferred entry: 1.2.4.4 (3-methyl-2-oxobutanoate dehydrogenase (2-methylpropanoyl-transferring))
- 3-methyl-2-oxobutanoate dehydrogenase (2-methylpropanoyl-transferring). N(6)-[(R)-lipoyl]-L-lysyl-[protein] + 3-methyl-2-oxobutanoate + H(+) = N(6)-[(R)-S(8)-2-methylpropanoyldihydrolipoyl]-L-lysyl-[protein] + CO2

These make up enzyme class EC 1.2.4.-: Oxidoreductases > Acting on the aldehyde or oxo group of donors > With a disulfide as acceptor.
